Relations of Homo sapiens MIR570 in Comparative Toxicogenomics Database, through Pathway Commons

MIR570 is affected by Resveratrol [PMID 22016468]; aristolochic acid A [PMID 33212167]; benzo[a]pyrene [PMID 27901495]; progesterone [PMID 22950660]; sodium fluoride [PMID 26339601].